Molecular network of related genes in the TLR signaling pathway in response to secondary challenge by V
Enhanced Immune Protection of Mud Crab Scylla paramamosain in Response to the Secondary Challenge by Vibrio parahaemolyticus. Xin Zhang, et al. Front Immunol. 2020;11:565958. PMC7606287, F5

The molecular network of related genes in the TLR signaling pathway in response to secondary challenge by V. parahaemolyticus in the hepatopancreas (A) and hemocytes (B) of S. paramamosain constructed by Cytoscape. The bar chart represents the different expression patterns of each gene, and the different colors of the bar chart represent different time phases.

Automatic matches of the figure's words to Homo sapiens gene names (unchecked): TLR1, TLR3, TLR4, TLR5, TLR6, TLR8, TLR9, TLR2, TLR7, TLR10, DSCAM, MYD88
